Reaction: 5-Chloro-2-hydroxy-p-benzoquinone + NADH + H+ <=> 5-Chloro-1,2,4-trihydroxybenzene + NAD+
KEGG reaction R11093

Equation
5-Chloro-2-hydroxy-p-benzoquinone + NADH + H+ <=> 5-Chloro-1,2,4-trihydroxybenzene + NAD+

Compounds
* NAD+ (C00003, C21H28N7O14P2)
* NADH (C00004, C21H29N7O14P2)
* H+ (C00080, H)
* 5-Chloro-1,2,4-trihydroxybenzene (C07102, C6H5ClO3)
* 5-Chloro-2-hydroxy-p-benzoquinone (C21105, C6H3ClO3)

Substrate-product pairs
* NAD+ / NADH (RC00001)
* 5-Chloro-1,2,4-trihydroxybenzene / 5-Chloro-2-hydroxy-p-benzoquinone (RC03021)

Pathways
* Chlorocyclohexane and chlorobenzene degradation (map00361)
* Metabolic pathways (map01100)
* Microbial metabolism in diverse environments (map01120)
